IL17RE: pathway-derived functional interactions
Reactome functional interaction network. Organism: Homo sapiens.

- IL17RE is functionally linked, without direction, to [same complex, shared input] IL17C, IL17RA.